A mathematical model

Component Membrane
  values: Vm = -0.0687338 volt
  d(Vm)/dtime = -(i_K1 + i_to + i_Kr + i_Ks + i_CaL + i_NaK + i_Na + i_NaCa + i_PCa + i_f + i_b_Na + i_b_Ca - i_stim)
Component stim_mode
  values: stim_flag = 0, i_stim_Start = 0 second, i_stim_End = 800 second, i_stim_Amplitude = 0 ampere, i_stim_Period = 1 second, i_stim_PulseDuration = 0.005 second
  i_stim = {stim_flag * i_stim_Amplitude / Cm if time >= i_stim_Start and time <= i_stim_End and time - i_stim_Start - floor((time - i_stim_Start) / i_stim_Period) * i_stim_Period <= i_stim_PulseDuration; otherwise 0}
Component electric_potentials
  values: PkNa = 0.03
  E_Na = R * T / F * ln(Nao / Nai)
  E_K = R * T / F * ln(Ko / Ki)
  E_Ks = R * T / F * ln((Ko + PkNa * Nao) / (Ki + PkNa * Nai))
  E_Ca = 0.5 * R * T / F * ln(Cao / Cai)
Component i_Na
  values: g_Na = 6646.19 S per F
  i_Na = g_Na * m^3 * h * j * (Vm - E_Na)
Component i_Na_m_gate
  values: m = 0.141183
  m_inf = 1 / (1 + exp(((-Vm) * 1000 - 34.1) / 5.9))^(1 / 3)
  alpha_m = 1 / (1 + exp(((-Vm) * 1000 - 60) / 5))
  beta_m = 0.1 / (1 + exp((Vm * 1000 + 35) / 5)) + 0.1 / (1 + exp((Vm * 1000 - 50) / 200))
  tau_m = 1 * alpha_m * beta_m / 1000
  d(m)/dtime = (m_inf - m) / tau_m
Component i_Na_h_gate
  values: h = 0.642109
  h_inf = 1 / sqrt(1 + exp((Vm * 1000 + 72.1) / 5.7))
  alpha_h = {0.057 * exp((-(Vm * 1000 + 80)) / 6.8) if Vm < -0.04; otherwise 0}
  beta_h = {2.7 * exp(0.079 * Vm * 1000) + 3.1 * 10^5 * exp(0.3485 * Vm * 1000) if Vm < -0.04; otherwise 0.77 / (0.13 * (1 + exp((Vm * 1000 + 10.66) / (-11.1))))}
  tau_h = {1.5 / ((alpha_h + beta_h) * 1000) if Vm < -0.04; otherwise 2.542 / 1000}
  d(h)/dtime = (h_inf - h) / tau_h
Component i_Na_j_gate
  values: j = 0.173566
  j_inf = 1 / sqrt(1 + exp((Vm * 1000 + 72.1) / 5.7))
  alpha_j = {((-25428) * exp(0.2444 * Vm * 1000) - 6.948 * 10^(-6) * exp((-0.04391) * Vm * 1000)) * (Vm * 1000 + 37.78) / (1 + exp(0.311 * (Vm * 1000 + 79.23))) if Vm < -0.04; otherwise 0}
  beta_j = {0.02424 * exp((-0.01052) * Vm * 1000) / (1 + exp((-0.1378) * (Vm * 1000 + 40.14))) if Vm < -0.04; otherwise 0.6 * exp(0.057 * Vm * 1000) / (1 + exp((-0.1) * (Vm * 1000 + 32)))}
  tau_j = 7 / ((alpha_j + beta_j) * 1000)
  d(j)/dtime = (j_inf - j) / tau_j
Component i_CaL
  values: g_CaL = 8.6357e-05 metre cube per F per s
  i_CaL = g_CaL * 4 * Vm * F^2 / (R * T) * (Cai * exp(2 * Vm * F / (R * T)) - 0.341 * Cao) / (exp(2 * Vm * F / (R * T)) - 1) * d * f1 * f2 * fCa
Component i_CaL_d_gate
  values: d = 0.000127633
  d_infinity = 1 / (1 + exp((-(Vm * 1000 + 5.986)) / 7))
  alpha_d = 0.25 + 1.4 / (1 + exp(((-Vm) * 1000 - 35) / 13))
  beta_d = 1.4 / (1 + exp((Vm * 1000 + 5) / 5))
  gamma_d = 1 / (1 + exp(((-Vm) * 1000 + 50) / 20))
  tau_d = (alpha_d * beta_d + gamma_d) * 1 / 1000
  d(d)/dtime = (d_infinity - d) / tau_d
Component i_CaL_f1_gate
  values: f1 = 0.980384
  f1_inf = 1 / (1 + exp((Vm * 1000 + 25.226) / 3))
  tau_f1 = (20 + 1102.5 * exp(-((Vm * 1000 + 27)^2 / 15)^2) + 200 / (1 + exp((13 - Vm * 1000) / 10)) + 180 / (1 + exp((30 + Vm * 1000) / 10))) * constf1 / 1000
  constf1 = {1 + 1433 * (Cai - 50 * 1e-06) if f1_inf - f1 > 0; otherwise 1}
  d(f1)/dtime = (f1_inf - f1) / tau_f1
Component i_CaL_f2_gate
  values: f2 = 0.999953
  f2_inf = 0.33 + 0.67 / (1 + exp((Vm * 1000 + 31.226) / 4))
  constf2 = 2
  tau_f2 = (600 * exp((-(Vm * 1000 + 25)^2) / 170) + 31 / (1 + exp((25 - Vm * 1000) / 10)) + 16 / (1 + exp((30 + Vm * 1000) / 10))) * constf2 / 1000
  d(f2)/dtime = (f2_inf - f2) / tau_f2
Component i_CaL_fCa_gate
  values: fCa = 0.997347, tau_fCa = 0.002 second
  alpha_fCa = 1 / (1 + (Cai / 0.0006)^8)
  beta_fCa = 0.1 / (1 + exp((Cai - 0.0009) / 0.0001))
  gamma_fCa = 0.3 / (1 + exp((Cai - 0.00075) / 0.0008))
  fCa_inf = (alpha_fCa + beta_fCa + gamma_fCa) / 1.3156
  constfCa = {0 if Vm > -0.06 and fCa_inf > fCa; otherwise 1}
  d(fCa)/dtime = constfCa * (fCa_inf - fCa) / tau_fCa
Component i_Kr
  values: g_Kr = 29.8667 S per F
  i_Kr = g_Kr * (Vm - E_K) * Xr1 * Xr2 * sqrt(Ko / 5.4)
Component i_Kr_Xr1_gate
  values: Xr1 = 0.0257889, L0 = 0.025, Q = 2.3
  V_half = 1000 * ((-R) * T / (F * Q) * ln((1 + Cao / 2.6)^4 / (L0 * (1 + Cao / 0.58)^4)) - 0.019)
  Xr1_inf = 1 / (1 + exp((V_half - Vm * 1000) / 4.9))
  alpha_Xr1 = 450 / (1 + exp((-45 - Vm * 1000) / 10))
  beta_Xr1 = 6 / (1 + exp((30 + Vm * 1000) / 11.5))
  tau_Xr1 = 1 * alpha_Xr1 * beta_Xr1 / 1000
  d(Xr1)/dtime = (Xr1_inf - Xr1) / tau_Xr1
Component i_Kr_Xr2_gate
  values: Xr2 = 0.405047
  Xr2_infinity = 1 / (1 + exp((Vm * 1000 + 88) / 50))
  alpha_Xr2 = 3 / (1 + exp((-60 - Vm * 1000) / 20))
  beta_Xr2 = 1.12 / (1 + exp((-60 + Vm * 1000) / 20))
  tau_Xr2 = 1 * alpha_Xr2 * beta_Xr2 / 1000
  d(Xr2)/dtime = (Xr2_infinity - Xr2) / tau_Xr2
Component i_Ks
  values: g_Ks = 2.041 S per F
  i_Ks = g_Ks * (Vm - E_Ks) * Xs^2 * (1 + 0.6 / (1 + (3.8 * 1e-05 / Cai)^1.4))
Component i_Ks_Xs_gate
  values: Xs = 0.0447461
  Xs_infinity = 1 / (1 + exp(((-Vm) * 1000 - 20) / 16))
  alpha_Xs = 1100 / sqrt(1 + exp((-10 - Vm * 1000) / 6))
  beta_Xs = 1 / (1 + exp((-60 + Vm * 1000) / 20))
  tau_Xs = 1 * alpha_Xs * beta_Xs / 1000
  d(Xs)/dtime = (Xs_infinity - Xs) / tau_Xs
Component i_K1
  values: g_K1 = 19.1925 S per F
  alpha_K1 = 3.91 / (1 + exp(0.5942 * (Vm * 1000 - E_K * 1000 - 200)))
  beta_K1 = ((-1.509) * exp(0.0002 * (Vm * 1000 - E_K * 1000 + 100)) + exp(0.5886 * (Vm * 1000 - E_K * 1000 - 10))) / (1 + exp(0.4547 * (Vm * 1000 - E_K * 1000)))
  XK1_inf = alpha_K1 / (alpha_K1 + beta_K1)
  i_K1 = g_K1 * XK1_inf * (Vm - E_K) * sqrt(Ko / 5.4)
Component i_f
  values: g_f = 30.1031 S per F, E_f = -0.017 volt
  i_f = g_f * Xf * (Vm - E_f)
Component i_f_Xf_gate
  values: Xf = 0.0607989
  Xf_infinity = 1 / (1 + exp((Vm * 1000 + 77.85) / 5))
  tau_Xf = 1900 / (1 + exp((Vm * 1000 + 15) / 10)) / 1000
  d(Xf)/dtime = (Xf_infinity - Xf) / tau_Xf
Component i_b_Na
  values: g_b_Na = 0.9 S per F
  i_b_Na = g_b_Na * (Vm - E_Na)
Component i_b_Ca
  values: g_b_Ca = 0.69264 S per F
  i_b_Ca = g_b_Ca * (Vm - E_Ca)
Component i_NaK
  values: Km_K = 1 millimolar, Km_Na = 40 millimolar, PNaK = 1.47314 A per F
  i_NaK = PNaK * Ko / (Ko + Km_K) * Nai / (Nai + Km_Na) / (1 + 0.1245 * exp((-0.1) * Vm * F / (R * T)) + 0.0353 * exp((-Vm) * F / (R * T)))
Component i_NaCa
  values: kNaCa = 2450 A per F, alpha = 2.85714, gamma = 0.35, Ksat = 0.1, KmCa = 1.38 millimolar, KmNai = 87.5 millimolar
  i_NaCa = kNaCa * (exp(gamma * Vm * F / (R * T)) * Nai^3 * Cao - exp((gamma - 1) * Vm * F / (R * T)) * Nao^3 * Cai * alpha) / ((KmNai^3 + Nao^3) * (KmCa + Cao) * (1 + Ksat * exp((gamma - 1) * Vm * F / (R * T))))
Component i_PCa
  values: g_PCa = 0.4125 A per F, KPCa = 0.0005 millimolar
  i_PCa = g_PCa * Cai / (Cai + KPCa)
Component i_to
  values: g_to = 59.8077 S per F
  i_to = g_to * (Vm - E_K) * q * r
Component i_to_q_gate
  values: q = 0.776164
  q_inf = 1 / (1 + exp((Vm * 1000 + 53) / 13))
  tau_q = (6.06 + 39.102 / (0.57 * exp((-0.08) * (Vm * 1000 + 44)) + 0.065 * exp(0.1 * (Vm * 1000 + 45.93)))) / 1000
  d(q)/dtime = (q_inf - q) / tau_q
Component i_to_r_gate
  values: r = 0.000503297
  r_inf = 1 / (1 + exp((-(Vm * 1000 - 22.3)) / 18.75))
  tau_r = (2.75352 + 14.4052 / (1.037 * exp(0.09 * (Vm * 1000 + 30.61)) + 0.369 * exp((-0.12) * (Vm * 1000 + 23.84)))) / 1000
  d(r)/dtime = (r_inf - r) / tau_r
Component model_parameters
  values: Cao = 1.8 millimolar, Nao = 151 millimolar, Ki = 150 millimolar, Ko = 5.4 millimolar, Cm = 7.86671e-11 farad, Vc = 7012 micrometre cube, V_SR = 465.2 micrometre cube, R = 8.31447 joule per mole kelvin, T = 310 kelvin, F = 96485.3 coulomb per mole
Component sodium_dynamics
  values: Nai = 14.4424 millimolar
  d(Nai)/dtime = (-Cm) * (i_Na + i_b_Na + 3 * i_NaK + 3 * i_NaCa) / (F * Vc * 1e-18)
Component calcium_dynamics
  values: Cai = 4.49233e-05 millimolar, Ca_SR = 0.14998 millimolar, a_rel = 16.464 millimolar per second, b_rel = 0.25 millimolar, c_rel = 8.232 millimolar per second, g = 1, tau_g = 0.002 second, Kup = 0.00025 millimolar, Buf_C = 0.25 millimolar, Buf_SR = 10 millimolar, Kbuf_C = 0.001 millimolar, Kbuf_SR = 0.3 millimolar, VmaxUp = 0.22 millimolar per second, V_leak = 0.00044444 per second
  i_rel = (c_rel + a_rel * Ca_SR^2 / (b_rel^2 + Ca_SR^2)) * d * g * 0.0556
  i_up = VmaxUp / (1 + Kup^2 / Cai^2)
  i_leak = (Ca_SR - Cai) * V_leak
  g_inf = {1 / (1 + (Cai / 0.00035)^6) if Cai <= 0.00035; otherwise 1 / (1 + (Cai / 0.00035)^16)}
  const2 = {0 if g_inf > g and Vm > -0.06; otherwise 1}
  d(g)/dtime = const2 * (g_inf - g) / tau_g
  Cai_bufc = 1 / (1 + Buf_C * Kbuf_C / (Cai + Kbuf_C)^2)
  Ca_SR_bufSR = 1 / (1 + Buf_SR * Kbuf_SR / (Ca_SR + Kbuf_SR)^2)
  d(Cai)/dtime = Cai_bufc * (i_leak - i_up + i_rel - (i_CaL + i_b_Ca + i_PCa - 2 * i_NaCa) * Cm / (2 * Vc * F * 1e-18))
  d(Ca_SR)/dtime = Ca_SR_bufSR * Vc / V_SR * (i_up - (i_rel + i_leak))

This is paci_hyttinen_aaltosetala_severi_atrialVersion (CellML model, repository Chaste/cellml).

Publication: PMID 23722932

electrophysiology cardiac